Source: MiMeDB, the Microbial Metabolites Database

Reactions (main precursor => main product):
CL(14:1(11Z)/16:0/16:1(11Z)/22:0) => 2-MLCL(14:1(11Z)/0:0/16:1(11Z)/22:0); enzyme: Cardiolipin-specific deacylase 1, mitochondrial; found in 2 microbes, among them Saccharomyces cerevisiae, Schizosaccharomyces pombe; source RHEA
CL(14:1(11Z)/16:0/16:1(11Z)/22:1(11Z)) => 2-MLCL(14:1(11Z)/0:0/16:1(11Z)/22:1(11Z)); enzyme: Cardiolipin-specific deacylase 1, mitochondrial; found in 2 microbes, among them Saccharomyces cerevisiae, Schizosaccharomyces pombe; source RHEA
CL(14:1(11Z)/16:0/16:1(11Z)/22:1(9Z)) => 2-MLCL(14:1(11Z)/0:0/16:1(11Z)/22:1(9Z)); enzyme: Cardiolipin-specific deacylase 1, mitochondrial; found in 2 microbes, among them Saccharomyces cerevisiae, Schizosaccharomyces pombe; source RHEA
CL(14:1(11Z)/16:0/16:1(11Z)/24:0) => 2-MLCL(14:1(11Z)/0:0/16:1(11Z)/24:0); enzyme: Cardiolipin-specific deacylase 1, mitochondrial; found in 2 microbes, among them Saccharomyces cerevisiae, Schizosaccharomyces pombe; source RHEA
CL(14:1(11Z)/16:0/16:1(11Z)/24:1(11Z)) => 2-MLCL(14:1(11Z)/0:0/16:1(11Z)/24:1(11Z)); enzyme: Cardiolipin-specific deacylase 1, mitochondrial; found in 2 microbes, among them Saccharomyces cerevisiae, Schizosaccharomyces pombe; source RHEA
CL(14:1(11Z)/16:0/16:1(11Z)/24:1(9Z)) => 2-MLCL(14:1(11Z)/0:0/16:1(11Z)/24:1(9Z)); enzyme: Cardiolipin-specific deacylase 1, mitochondrial; found in 2 microbes, among them Saccharomyces cerevisiae, Schizosaccharomyces pombe; source RHEA
CL(14:1(11Z)/16:0/16:1(11Z)/26:0) => 2-MLCL(14:1(11Z)/0:0/16:1(11Z)/26:0); enzyme: Cardiolipin-specific deacylase 1, mitochondrial; found in 2 microbes, among them Saccharomyces cerevisiae, Schizosaccharomyces pombe; source RHEA
CL(14:1(11Z)/16:0/16:1(11Z)/26:1(11Z)) => 2-MLCL(14:1(11Z)/0:0/16:1(11Z)/26:1(11Z)); enzyme: Cardiolipin-specific deacylase 1, mitochondrial; found in 2 microbes, among them Saccharomyces cerevisiae, Schizosaccharomyces pombe; source RHEA
CL(14:1(11Z)/16:0/16:1(9Z)/16:1(11Z)) => 2-MLCL(14:1(11Z)/0:0/16:1(9Z)/16:1(11Z)); enzyme: Cardiolipin-specific deacylase 1, mitochondrial; found in 2 microbes, among them Saccharomyces cerevisiae, Schizosaccharomyces pombe; source RHEA
CL(14:1(11Z)/16:0/16:1(9Z)/16:1(9Z)) => 2-MLCL(14:1(11Z)/0:0/16:1(9Z)/16:1(9Z)); enzyme: Cardiolipin-specific deacylase 1, mitochondrial; found in 2 microbes, among them Saccharomyces cerevisiae, Schizosaccharomyces pombe; source RHEA
CL(14:1(11Z)/16:0/16:1(9Z)/18:0) => 2-MLCL(14:1(11Z)/0:0/16:1(9Z)/18:0); enzyme: Cardiolipin-specific deacylase 1, mitochondrial; found in 2 microbes, among them Saccharomyces cerevisiae, Schizosaccharomyces pombe; source RHEA
CL(14:1(11Z)/16:0/16:1(9Z)/18:1(11Z)) => 2-MLCL(14:1(11Z)/0:0/16:1(9Z)/18:1(11Z)); enzyme: Cardiolipin-specific deacylase 1, mitochondrial; found in 2 microbes, among them Saccharomyces cerevisiae, Schizosaccharomyces pombe; source RHEA
CL(14:1(11Z)/16:0/16:1(9Z)/18:1(9Z)) => 2-MLCL(14:1(11Z)/0:0/16:1(9Z)/18:1(9Z)); enzyme: Cardiolipin-specific deacylase 1, mitochondrial; found in 2 microbes, among them Saccharomyces cerevisiae, Schizosaccharomyces pombe; source RHEA
CL(14:1(11Z)/16:0/16:1(9Z)/20:0) => 2-MLCL(14:1(11Z)/0:0/16:1(9Z)/20:0); enzyme: Cardiolipin-specific deacylase 1, mitochondrial; found in 2 microbes, among them Saccharomyces cerevisiae, Schizosaccharomyces pombe; source RHEA
CL(14:1(11Z)/16:0/16:1(9Z)/20:1(11Z)) => 2-MLCL(14:1(11Z)/0:0/16:1(9Z)/20:1(11Z)); enzyme: Cardiolipin-specific deacylase 1, mitochondrial; found in 2 microbes, among them Saccharomyces cerevisiae, Schizosaccharomyces pombe; source RHEA
CL(14:1(11Z)/16:0/16:1(9Z)/20:1(13Z)) => 2-MLCL(14:1(11Z)/0:0/16:1(9Z)/20:1(13Z)); enzyme: Cardiolipin-specific deacylase 1, mitochondrial; found in 2 microbes, among them Saccharomyces cerevisiae, Schizosaccharomyces pombe; source RHEA
CL(14:1(11Z)/16:0/16:1(9Z)/22:0) => 2-MLCL(14:1(11Z)/0:0/16:1(9Z)/22:0); enzyme: Cardiolipin-specific deacylase 1, mitochondrial; found in 2 microbes, among them Saccharomyces cerevisiae, Schizosaccharomyces pombe; source RHEA
CL(14:1(11Z)/16:0/16:1(9Z)/22:1(11Z)) => 2-MLCL(14:1(11Z)/0:0/16:1(9Z)/22:1(11Z)); enzyme: Cardiolipin-specific deacylase 1, mitochondrial; found in 2 microbes, among them Saccharomyces cerevisiae, Schizosaccharomyces pombe; source RHEA
CL(14:1(11Z)/16:0/16:1(9Z)/22:1(9Z)) => 2-MLCL(14:1(11Z)/0:0/16:1(9Z)/22:1(9Z)); enzyme: Cardiolipin-specific deacylase 1, mitochondrial; found in 2 microbes, among them Saccharomyces cerevisiae, Schizosaccharomyces pombe; source RHEA
CL(14:1(11Z)/16:0/16:1(9Z)/24:0) => 2-MLCL(14:1(11Z)/0:0/16:1(9Z)/24:0); enzyme: Cardiolipin-specific deacylase 1, mitochondrial; found in 2 microbes, among them Saccharomyces cerevisiae, Schizosaccharomyces pombe; source RHEA
CL(14:1(11Z)/16:0/16:1(9Z)/24:1(11Z)) => 2-MLCL(14:1(11Z)/0:0/16:1(9Z)/24:1(11Z)); enzyme: Cardiolipin-specific deacylase 1, mitochondrial; found in 2 microbes, among them Saccharomyces cerevisiae, Schizosaccharomyces pombe; source RHEA
CL(14:1(11Z)/16:0/16:1(9Z)/24:1(9Z)) => 2-MLCL(14:1(11Z)/0:0/16:1(9Z)/24:1(9Z)); enzyme: Cardiolipin-specific deacylase 1, mitochondrial; found in 2 microbes, among them Saccharomyces cerevisiae, Schizosaccharomyces pombe; source RHEA
CL(14:1(11Z)/16:0/16:1(9Z)/26:0) => 2-MLCL(14:1(11Z)/0:0/16:1(9Z)/26:0); enzyme: Cardiolipin-specific deacylase 1, mitochondrial; found in 2 microbes, among them Saccharomyces cerevisiae, Schizosaccharomyces pombe; source RHEA
CL(14:1(11Z)/16:0/16:1(9Z)/26:1(11Z)) => 2-MLCL(14:1(11Z)/0:0/16:1(9Z)/26:1(11Z)); enzyme: Cardiolipin-specific deacylase 1, mitochondrial; found in 2 microbes, among them Saccharomyces cerevisiae, Schizosaccharomyces pombe; source RHEA
CL(14:1(11Z)/16:1(11Z)/14:1(11Z)/16:1(11Z)) => 2-MLCL(14:1(11Z)/0:0/14:1(11Z)/16:1(11Z)); enzyme: Cardiolipin-specific deacylase 1, mitochondrial; found in 2 microbes, among them Saccharomyces cerevisiae, Schizosaccharomyces pombe; source RHEA
CL(14:1(11Z)/16:1(11Z)/14:1(11Z)/16:1(9Z)) => 2-MLCL(14:1(11Z)/16:1(11Z)/14:1(11Z)/0:0); enzyme: Cardiolipin-specific deacylase 1, mitochondrial; found in 2 microbes, among them Saccharomyces cerevisiae, Schizosaccharomyces pombe; source RHEA
CL(14:1(11Z)/16:1(11Z)/14:1(9Z)/16:1(11Z)) => 2-MLCL(14:1(11Z)/0:0/14:1(9Z)/16:1(11Z)); enzyme: Cardiolipin-specific deacylase 1, mitochondrial; found in 2 microbes, among them Saccharomyces cerevisiae, Schizosaccharomyces pombe; source RHEA
CL(14:1(11Z)/16:1(11Z)/14:1(9Z)/16:1(9Z)) => 2-MLCL(14:1(11Z)/0:0/14:1(9Z)/16:1(11Z)); enzyme: Cardiolipin-specific deacylase 1, mitochondrial; found in 2 microbes, among them Saccharomyces cerevisiae, Schizosaccharomyces pombe; source RHEA
CL(14:1(11Z)/16:1(11Z)/16:1(11Z)/16:1(11Z)) => 2-MLCL(14:1(11Z)/0:0/16:1(11Z)/16:1(11Z)); enzyme: Cardiolipin-specific deacylase 1, mitochondrial; found in 2 microbes, among them Saccharomyces cerevisiae, Schizosaccharomyces pombe; source RHEA
CL(14:1(11Z)/16:1(11Z)/16:1(11Z)/16:1(9Z)) => 2-MLCL(14:1(11Z)/0:0/16:1(11Z)/16:1(9Z)); enzyme: Cardiolipin-specific deacylase 1, mitochondrial; found in 2 microbes, among them Saccharomyces cerevisiae, Schizosaccharomyces pombe; source RHEA
CL(14:1(11Z)/16:1(11Z)/16:1(11Z)/18:0) => 2-MLCL(14:1(11Z)/0:0/16:1(11Z)/18:0); enzyme: Cardiolipin-specific deacylase 1, mitochondrial; found in 2 microbes, among them Saccharomyces cerevisiae, Schizosaccharomyces pombe; source RHEA
CL(14:1(11Z)/16:1(11Z)/16:1(11Z)/18:1(11Z)) => 2-MLCL(14:1(11Z)/0:0/16:1(11Z)/18:1(11Z)); enzyme: Cardiolipin-specific deacylase 1, mitochondrial; found in 2 microbes, among them Saccharomyces cerevisiae, Schizosaccharomyces pombe; source RHEA
CL(14:1(11Z)/16:1(11Z)/16:1(11Z)/18:1(9Z)) => 2-MLCL(14:1(11Z)/0:0/16:1(11Z)/18:1(9Z)); enzyme: Cardiolipin-specific deacylase 1, mitochondrial; found in 2 microbes, among them Saccharomyces cerevisiae, Schizosaccharomyces pombe; source RHEA
CL(14:1(11Z)/16:1(11Z)/16:1(11Z)/20:0) => 2-MLCL(14:1(11Z)/0:0/16:1(11Z)/20:0); enzyme: Cardiolipin-specific deacylase 1, mitochondrial; found in 2 microbes, among them Saccharomyces cerevisiae, Schizosaccharomyces pombe; source RHEA
CL(14:1(11Z)/16:1(11Z)/16:1(11Z)/20:1(11Z)) => 2-MLCL(14:1(11Z)/0:0/16:1(11Z)/20:1(11Z)); enzyme: Cardiolipin-specific deacylase 1, mitochondrial; found in 2 microbes, among them Saccharomyces cerevisiae, Schizosaccharomyces pombe; source RHEA
CL(14:1(11Z)/16:1(11Z)/16:1(11Z)/20:1(13Z)) => 2-MLCL(14:1(11Z)/0:0/16:1(11Z)/20:1(13Z)); enzyme: Cardiolipin-specific deacylase 1, mitochondrial; found in 2 microbes, among them Saccharomyces cerevisiae, Schizosaccharomyces pombe; source RHEA
CL(14:1(11Z)/16:1(11Z)/16:1(11Z)/22:0) => 2-MLCL(14:1(11Z)/0:0/16:1(11Z)/22:0); enzyme: Cardiolipin-specific deacylase 1, mitochondrial; found in 2 microbes, among them Saccharomyces cerevisiae, Schizosaccharomyces pombe; source RHEA
CL(14:1(11Z)/16:1(11Z)/16:1(11Z)/22:1(11Z)) => 2-MLCL(14:1(11Z)/0:0/16:1(11Z)/22:1(11Z)); enzyme: Cardiolipin-specific deacylase 1, mitochondrial; found in 2 microbes, among them Saccharomyces cerevisiae, Schizosaccharomyces pombe; source RHEA
CL(14:1(11Z)/16:1(11Z)/16:1(11Z)/22:1(9Z)) => 2-MLCL(14:1(11Z)/0:0/16:1(11Z)/22:1(9Z)); enzyme: Cardiolipin-specific deacylase 1, mitochondrial; found in 2 microbes, among them Saccharomyces cerevisiae, Schizosaccharomyces pombe; source RHEA
CL(14:1(11Z)/16:1(11Z)/16:1(11Z)/24:0) => 2-MLCL(14:1(11Z)/0:0/16:1(11Z)/24:0); enzyme: Cardiolipin-specific deacylase 1, mitochondrial; found in 2 microbes, among them Saccharomyces cerevisiae, Schizosaccharomyces pombe; source RHEA
CL(14:1(11Z)/16:1(11Z)/16:1(11Z)/24:1(11Z)) => 2-MLCL(14:1(11Z)/0:0/16:1(11Z)/24:1(11Z)); enzyme: Cardiolipin-specific deacylase 1, mitochondrial; found in 2 microbes, among them Saccharomyces cerevisiae, Schizosaccharomyces pombe; source RHEA
CL(14:1(11Z)/16:1(11Z)/16:1(11Z)/24:1(9Z)) => 2-MLCL(14:1(11Z)/0:0/16:1(11Z)/24:1(9Z)); enzyme: Cardiolipin-specific deacylase 1, mitochondrial; found in 2 microbes, among them Saccharomyces cerevisiae, Schizosaccharomyces pombe; source RHEA
CL(14:1(11Z)/16:1(11Z)/16:1(11Z)/26:0) => 2-MLCL(14:1(11Z)/0:0/16:1(11Z)/26:0); enzyme: Cardiolipin-specific deacylase 1, mitochondrial; found in 2 microbes, among them Saccharomyces cerevisiae, Schizosaccharomyces pombe; source RHEA
CL(14:1(11Z)/16:1(11Z)/16:1(11Z)/26:1(11Z)) => 2-MLCL(14:1(11Z)/0:0/16:1(11Z)/26:1(11Z)); enzyme: Cardiolipin-specific deacylase 1, mitochondrial; found in 2 microbes, among them Saccharomyces cerevisiae, Schizosaccharomyces pombe; source RHEA
CL(14:1(11Z)/16:1(11Z)/16:1(9Z)/16:1(11Z)) => 2-MLCL(14:1(11Z)/0:0/16:1(9Z)/16:1(11Z)); enzyme: Cardiolipin-specific deacylase 1, mitochondrial; found in 2 microbes, among them Saccharomyces cerevisiae, Schizosaccharomyces pombe; source RHEA
CL(14:1(11Z)/16:1(11Z)/16:1(9Z)/16:1(9Z)) => 2-MLCL(14:1(11Z)/0:0/16:1(9Z)/16:1(9Z)); enzyme: Cardiolipin-specific deacylase 1, mitochondrial; found in 2 microbes, among them Saccharomyces cerevisiae, Schizosaccharomyces pombe; source RHEA
CL(14:1(11Z)/16:1(11Z)/16:1(9Z)/18:0) => 2-MLCL(14:1(11Z)/0:0/16:1(9Z)/18:0); enzyme: Cardiolipin-specific deacylase 1, mitochondrial; found in 2 microbes, among them Saccharomyces cerevisiae, Schizosaccharomyces pombe; source RHEA
CL(14:1(11Z)/16:1(11Z)/16:1(9Z)/18:1(11Z)) => 2-MLCL(14:1(11Z)/0:0/16:1(9Z)/18:1(11Z)); enzyme: Cardiolipin-specific deacylase 1, mitochondrial; found in 2 microbes, among them Saccharomyces cerevisiae, Schizosaccharomyces pombe; source RHEA
CL(14:1(11Z)/16:1(11Z)/16:1(9Z)/18:1(9Z)) => 2-MLCL(14:1(11Z)/0:0/16:1(9Z)/18:1(9Z)); enzyme: Cardiolipin-specific deacylase 1, mitochondrial; found in 2 microbes, among them Saccharomyces cerevisiae, Schizosaccharomyces pombe; source RHEA
CL(14:1(11Z)/16:1(11Z)/16:1(9Z)/20:0) => 2-MLCL(14:1(11Z)/0:0/16:1(9Z)/20:0); enzyme: Cardiolipin-specific deacylase 1, mitochondrial; found in 2 microbes, among them Saccharomyces cerevisiae, Schizosaccharomyces pombe; source RHEA
CL(14:1(11Z)/16:1(11Z)/16:1(9Z)/20:1(11Z)) => 2-MLCL(14:1(11Z)/0:0/16:1(9Z)/20:1(11Z)); enzyme: Cardiolipin-specific deacylase 1, mitochondrial; found in 2 microbes, among them Saccharomyces cerevisiae, Schizosaccharomyces pombe; source RHEA
CL(14:1(11Z)/16:1(11Z)/16:1(9Z)/20:1(13Z)) => 2-MLCL(14:1(11Z)/0:0/16:1(9Z)/20:1(13Z)); enzyme: Cardiolipin-specific deacylase 1, mitochondrial; found in 2 microbes, among them Saccharomyces cerevisiae, Schizosaccharomyces pombe; source RHEA
CL(14:1(11Z)/16:1(11Z)/16:1(9Z)/22:0) => 2-MLCL(14:1(11Z)/0:0/16:1(9Z)/22:0); enzyme: Cardiolipin-specific deacylase 1, mitochondrial; found in 2 microbes, among them Saccharomyces cerevisiae, Schizosaccharomyces pombe; source RHEA
CL(14:1(11Z)/16:1(11Z)/16:1(9Z)/22:1(11Z)) => 2-MLCL(14:1(11Z)/0:0/16:1(9Z)/22:1(11Z)); enzyme: Cardiolipin-specific deacylase 1, mitochondrial; found in 2 microbes, among them Saccharomyces cerevisiae, Schizosaccharomyces pombe; source RHEA
CL(14:1(11Z)/16:1(11Z)/16:1(9Z)/22:1(9Z)) => 2-MLCL(14:1(11Z)/0:0/16:1(9Z)/22:1(9Z)); enzyme: Cardiolipin-specific deacylase 1, mitochondrial; found in 2 microbes, among them Saccharomyces cerevisiae, Schizosaccharomyces pombe; source RHEA
CL(14:1(11Z)/16:1(11Z)/16:1(9Z)/24:0) => 2-MLCL(14:1(11Z)/0:0/16:1(9Z)/24:0); enzyme: Cardiolipin-specific deacylase 1, mitochondrial; found in 2 microbes, among them Saccharomyces cerevisiae, Schizosaccharomyces pombe; source RHEA
CL(14:1(11Z)/16:1(9Z)/16:1(11Z)/22:1(9Z)) => 2-MLCL(14:1(11Z)/0:0/16:1(11Z)/22:1(9Z)); enzyme: Cardiolipin-specific deacylase 1, mitochondrial; found in 2 microbes, among them Saccharomyces cerevisiae, Schizosaccharomyces pombe; source RHEA
CL(14:1(11Z)/16:1(9Z)/16:1(11Z)/24:0) => 2-MLCL(14:1(11Z)/0:0/16:1(11Z)/24:0); enzyme: Cardiolipin-specific deacylase 1, mitochondrial; found in 2 microbes, among them Saccharomyces cerevisiae, Schizosaccharomyces pombe; source RHEA
CL(14:1(11Z)/16:1(9Z)/16:1(11Z)/24:1(11Z)) => 2-MLCL(14:1(11Z)/0:0/16:1(11Z)/24:1(11Z)); enzyme: Cardiolipin-specific deacylase 1, mitochondrial; found in 2 microbes, among them Saccharomyces cerevisiae, Schizosaccharomyces pombe; source RHEA
CL(14:1(11Z)/16:1(9Z)/16:1(11Z)/24:1(9Z)) => 2-MLCL(14:1(11Z)/0:0/16:1(11Z)/24:1(9Z)); enzyme: Cardiolipin-specific deacylase 1, mitochondrial; found in 2 microbes, among them Saccharomyces cerevisiae, Schizosaccharomyces pombe; source RHEA
CL(14:1(11Z)/16:1(9Z)/16:1(11Z)/26:0) => 2-MLCL(14:1(11Z)/0:0/16:1(11Z)/26:0); enzyme: Cardiolipin-specific deacylase 1, mitochondrial; found in 2 microbes, among them Saccharomyces cerevisiae, Schizosaccharomyces pombe; source RHEA
CL(14:1(11Z)/16:1(9Z)/16:1(11Z)/26:1(11Z)) => 2-MLCL(14:1(11Z)/0:0/16:1(11Z)/26:1(11Z)); enzyme: Cardiolipin-specific deacylase 1, mitochondrial; found in 2 microbes, among them Saccharomyces cerevisiae, Schizosaccharomyces pombe; source RHEA
CL(14:1(11Z)/16:1(9Z)/16:1(9Z)/16:1(11Z)) => 2-MLCL(14:1(11Z)/0:0/16:1(9Z)/16:1(11Z)); enzyme: Cardiolipin-specific deacylase 1, mitochondrial; found in 2 microbes, among them Saccharomyces cerevisiae, Schizosaccharomyces pombe; source RHEA
CL(14:1(11Z)/16:1(9Z)/16:1(9Z)/16:1(9Z)) => 2-MLCL(14:1(11Z)/0:0/16:1(9Z)/16:1(9Z)); enzyme: Cardiolipin-specific deacylase 1, mitochondrial; found in 2 microbes, among them Saccharomyces cerevisiae, Schizosaccharomyces pombe; source RHEA
CL(14:1(11Z)/16:1(9Z)/16:1(9Z)/18:0) => 2-MLCL(14:1(11Z)/0:0/16:1(9Z)/18:0); enzyme: Cardiolipin-specific deacylase 1, mitochondrial; found in 2 microbes, among them Saccharomyces cerevisiae, Schizosaccharomyces pombe; source RHEA
CL(14:1(11Z)/16:1(9Z)/16:1(9Z)/18:1(11Z)) => 2-MLCL(14:1(11Z)/0:0/16:1(9Z)/18:1(11Z)); enzyme: Cardiolipin-specific deacylase 1, mitochondrial; found in 2 microbes, among them Saccharomyces cerevisiae, Schizosaccharomyces pombe; source RHEA
CL(14:1(11Z)/16:1(9Z)/16:1(9Z)/18:1(9Z)) => 2-MLCL(14:1(11Z)/0:0/16:1(9Z)/18:1(9Z)); enzyme: Cardiolipin-specific deacylase 1, mitochondrial; found in 2 microbes, among them Saccharomyces cerevisiae, Schizosaccharomyces pombe; source RHEA
CL(14:1(11Z)/16:1(9Z)/16:1(9Z)/20:0) => 2-MLCL(14:1(11Z)/0:0/16:1(9Z)/20:0); enzyme: Cardiolipin-specific deacylase 1, mitochondrial; found in 2 microbes, among them Saccharomyces cerevisiae, Schizosaccharomyces pombe; source RHEA
CL(14:1(11Z)/16:1(9Z)/16:1(9Z)/20:1(11Z)) => 2-MLCL(14:1(11Z)/0:0/16:1(9Z)/20:1(11Z)); enzyme: Cardiolipin-specific deacylase 1, mitochondrial; found in 2 microbes, among them Saccharomyces cerevisiae, Schizosaccharomyces pombe; source RHEA
CL(14:1(11Z)/16:1(9Z)/16:1(9Z)/20:1(13Z)) => 2-MLCL(14:1(11Z)/0:0/16:1(9Z)/20:1(13Z)); enzyme: Cardiolipin-specific deacylase 1, mitochondrial; found in 2 microbes, among them Saccharomyces cerevisiae, Schizosaccharomyces pombe; source RHEA
CL(14:1(11Z)/16:1(9Z)/16:1(9Z)/22:0) => 2-MLCL(14:1(11Z)/0:0/16:1(9Z)/22:0); enzyme: Cardiolipin-specific deacylase 1, mitochondrial; found in 2 microbes, among them Saccharomyces cerevisiae, Schizosaccharomyces pombe; source RHEA
CL(14:1(11Z)/16:1(9Z)/16:1(9Z)/22:1(11Z)) => 2-MLCL(14:1(11Z)/0:0/16:1(9Z)/22:1(11Z)); enzyme: Cardiolipin-specific deacylase 1, mitochondrial; found in 2 microbes, among them Saccharomyces cerevisiae, Schizosaccharomyces pombe; source RHEA
CL(14:1(11Z)/16:1(9Z)/16:1(9Z)/22:1(9Z)) => 2-MLCL(14:1(11Z)/0:0/16:1(9Z)/22:1(9Z)); enzyme: Cardiolipin-specific deacylase 1, mitochondrial; found in 2 microbes, among them Saccharomyces cerevisiae, Schizosaccharomyces pombe; source RHEA
CL(14:1(11Z)/16:1(9Z)/16:1(9Z)/24:0) => 2-MLCL(14:1(11Z)/0:0/16:1(9Z)/24:0); enzyme: Cardiolipin-specific deacylase 1, mitochondrial; found in 2 microbes, among them Saccharomyces cerevisiae, Schizosaccharomyces pombe; source RHEA
CL(14:1(11Z)/16:1(9Z)/16:1(9Z)/24:1(11Z)) => 2-MLCL(14:1(11Z)/0:0/16:1(9Z)/24:1(11Z)); enzyme: Cardiolipin-specific deacylase 1, mitochondrial; found in 2 microbes, among them Saccharomyces cerevisiae, Schizosaccharomyces pombe; source RHEA
CL(14:1(11Z)/16:1(9Z)/16:1(9Z)/24:1(9Z)) => 2-MLCL(14:1(11Z)/0:0/16:1(9Z)/24:1(9Z)); enzyme: Cardiolipin-specific deacylase 1, mitochondrial; found in 2 microbes, among them Saccharomyces cerevisiae, Schizosaccharomyces pombe; source RHEA
CL(14:1(11Z)/16:1(9Z)/16:1(9Z)/26:0) => 2-MLCL(14:1(11Z)/0:0/16:1(9Z)/26:0); enzyme: Cardiolipin-specific deacylase 1, mitochondrial; found in 2 microbes, among them Saccharomyces cerevisiae, Schizosaccharomyces pombe; source RHEA
CL(14:1(11Z)/16:1(9Z)/16:1(9Z)/26:1(11Z)) => 2-MLCL(14:1(11Z)/0:0/16:1(9Z)/26:1(11Z)); enzyme: Cardiolipin-specific deacylase 1, mitochondrial; found in 2 microbes, among them Saccharomyces cerevisiae, Schizosaccharomyces pombe; source RHEA
CL(14:1(11Z)/16:1(9Z)/18:0/18:0) => 2-MLCL(14:1(11Z)/0:0/18:0/18:0); enzyme: Cardiolipin-specific deacylase 1, mitochondrial; found in 2 microbes, among them Saccharomyces cerevisiae, Schizosaccharomyces pombe; source RHEA
CL(14:1(11Z)/16:1(9Z)/18:0/18:1(11Z)) => 2-MLCL(14:1(11Z)/0:0/18:0/18:1(11Z)); enzyme: Cardiolipin-specific deacylase 1, mitochondrial; found in 2 microbes, among them Saccharomyces cerevisiae, Schizosaccharomyces pombe; source RHEA

Reaction type: Deacylation